iSBO_1134: Arginine and Proline Metabolism
Organism: Shigella boydii Sb227
37 reactions and 35 genes.

1. Acetylornithine deacetylase (ACODA), EC 3.5.1.16, 3.5.1.14
   N2-Acetyl-L-ornithine + H2O → Acetate + Ornithine  (cytosol)
   Genes: argE [SBO_3976]

2. Ornithine carbamoyltransferase (OCBT), EC 2.1.3.3
   Carbamoyl phosphate + Ornithine ⇌ L-Citrulline + H+ + Phosphate  (cytosol)
   Genes: argI [SBO_4188]

3. Argininosuccinate synthase (ARGSS), EC 6.3.4.5
   L-Aspartate + ATP + L-Citrulline → AMP + N(omega)-(L-Arginino)succinate + H+ + Diphosphate  (cytosol)
   Genes: argG [SBO_3210]

4. Argininosuccinate lyase (ARGSL), EC 4.3.2.1
   N(omega)-(L-Arginino)succinate ⇌ L-Arginine + Fumarate  (cytosol)
   Genes: argH [SBO_3979]

5. Arginine decarboxylase (ARGDC), EC 4.1.1.19
   L-Arginine + H+ → Agmatine + CO2  (cytosol)
   Genes: adiA [SBO_4144]

6. Agmatinase (AGMT), EC 3.5.3.11
   Agmatine + H2O → Putrescine + Urea  (cytosol)
   Genes: speB [SBO_3052]

7. Putrescine Transaminase (PTRCTA), EC 2.6.1.29, 2.6.1.82
   2-Oxoglutarate + Putrescine → 4-Aminobutanal + L-Glutamate  (cytosol)
   Genes: ygjG [SBO_2932]

8. N-acetylglutamate synthase (ACGS), EC 2.3.1.1
   Acetyl-CoA + L-Glutamate → N-Acetyl-L-glutamate + CoA + H+  (cytosol)
   Genes: argA [SBO_2708]

9. Acetylglutamate kinase (ACGK), EC 2.7.2.8
   N-Acetyl-L-glutamate + ATP → N-Acetyl-L-glutamyl 5-phosphate + ADP  (cytosol)
   Genes: argB [SBO_3978]

10. N-acetyl-g-glutamyl-phosphate reductase (AGPR), EC 1.2.1.38
   N-Acetyl-L-glutamate 5-semialdehyde + NADP+ + Phosphate ⇌ N-Acetyl-L-glutamyl 5-phosphate + H+ + NADPH  (cytosol)
   Genes: argC [SBO_3977]

11. Acetylornithine transaminase (ACOTA), EC 2.6.1.11
   N2-Acetyl-L-ornithine + 2-Oxoglutarate ⇌ N-Acetyl-L-glutamate 5-semialdehyde + L-Glutamate  (cytosol)
   Genes: cstC [SBO_1342] or argD [SBO_3341]

12. N-acetylornithine deacetylase (NACODA)
   N-Acetyl-L-glutamate 5-semialdehyde + H2O → Acetate + L-Glutamate 5-semialdehyde  (cytosol)
   Genes: argE [SBO_3976]

13. L-glutamate 5-semialdehyde dehydratase (spontaneous) (G5SADs)
   L-Glutamate 5-semialdehyde → 1-Pyrroline-5-carboxylate + H2O + H+  (cytosol)
   Genes: none (spontaneous)

14. 1-pyrroline-5-carboxylate dehydrogenase (P5CD), EC 1.5.1.12, 1.2.1.88
   1-Pyrroline-5-carboxylate + 2 H2O + NAD+ → L-Glutamate + H+ + NADH  (cytosol)
   Genes: putA [SBO_2043]

15. Glutamate 5-kinase (GLU5K), EC 2.7.2.11
   ATP + L-Glutamate → ADP + L-Glutamate 5-phosphate  (cytosol)
   Genes: proB [SBO_0248]

16. Glutamate-5-semialdehyde dehydrogenase (G5SD), EC 1.2.1.41
   L-Glutamate 5-phosphate + H+ + NADPH → L-Glutamate 5-semialdehyde + NADP+ + Phosphate  (cytosol)
   Genes: proA [SBO_0249]

17. 2-keto-4-methylthiobutyrate transamination (UNK3), EC 2.6.1.57, 2.6.1.5
   2-keto-4-methylthiobutyrate + L-Glutamate → 2-Oxoglutarate + L-Methionine  (cytosol)
   Genes: tyrB [SBO_4063]

18. 4-aminobutyrate transaminase (ABTA), EC 2.6.1.19
   4-Aminobutanoate + 2-Oxoglutarate → L-Glutamate + Succinic semialdehyde  (cytosol)
   Genes: goaG [SBO_1760]

19. Gamma-hydroxybutyrate dehydrogenase (NADH) (GHBDHx), EC 1.1.1.61
   H+ + NADH + Succinic semialdehyde ⇌ Gamma-hydroxybutyrate + NAD+  (cytosol)
   Genes: yihU [SBO_3887]

20. Succinate-semialdehyde dehydrogenase (NAD) (SSALx), EC 1.2.1.16, 1.2.1.24
   H2O + NAD+ + Succinic semialdehyde → 2 H+ + NADH + Succinate  (cytosol)
   Genes: SBO_1643

21. Succinate-semialdehyde dehydrogenase (NADP) (SSALy), EC 1.2.1.79, 1.2.1.16
   H2O + NADP+ + Succinic semialdehyde → 2 H+ + NADPH + Succinate  (cytosol)
   Genes: SBO_1643

22. Succinylornithine transaminase (SOTA), EC 2.6.1.81
   2-Oxoglutarate + N2-Succinyl-L-ornithine → L-Glutamate + N2-Succinyl-L-glutamate 5-semialdehyde  (cytosol)
   Genes: cstC [SBO_1342]

23. Succinylglutamic semialdehyde dehydrogenase (SGSAD), EC 1.2.1.71
   H2O + NAD+ + N2-Succinyl-L-glutamate 5-semialdehyde → 2 H+ + NADH + N2-Succinyl-L-glutamate  (cytosol)
   Genes: SBO_1344

24. Succinylglutamate desuccinylase (SGDS), EC 3.5.1.96
   H2O + N2-Succinyl-L-glutamate → L-Glutamate + Succinate  (cytosol)
   Genes: ydjS [SBO_1346]

25. Pyrroline-5-carboxylate reductase (P5CR), EC 1.5.1.2
   1-Pyrroline-5-carboxylate + 2 H+ + NADPH → NADP+ + L-Proline  (cytosol)
   Genes: proC [SBO_0282]

26. Proline dehydrogenase (PROD2), EC 1.5.-.-, 1.5.99.8
   FAD + L-Proline → 1-Pyrroline-5-carboxylate + FADH2 + H+  (cytosol)
   Genes: putA [SBO_2043]

27. Spermidine synthase (SPMS), EC 2.5.1.16
   S-Adenosylmethioninamine + Putrescine → 5-Methylthioadenosine + H+ + Spermidine  (cytosol)
   Genes: speE [SBO_0110]

28. Methylthioadenosine nucleosidase (MTAN), EC 3.2.2.9, 3.2.2.16
   5-Methylthioadenosine + H2O → 5-Methylthio-D-ribose + Adenine  (cytosol)
   Genes: pfs [SBO_0148]

29. Glutathionylspermidine synthetase (GSPMDS), EC 6.3.1.8, 6.3.1.9
   ATP + Reduced glutathione + Spermidine → ADP + Glutathionylspermidine + H+ + Phosphate  (cytosol)
   Genes: gsp [SBO_2875]

30. Glutathionylspermidine amidase (GSPMDA), EC 3.5.1.-, 3.5.1.78
   Glutathionylspermidine + H2O → Reduced glutathione + Spermidine  (cytosol)
   Genes: gsp [SBO_2875]

31. Arginine succinyltransferase (AST), EC 2.3.1.109
   L-Arginine + Succinyl-CoA → CoA + H+ + N2-Succinyl-L-arginine  (cytosol)
   Genes: SBO_1343

32. Succinylarginine dihydrolase (SADH), EC 3.5.3.23
   2 H2O + 2 H+ + N2-Succinyl-L-arginine → CO2 + 2 Ammonium + N2-Succinyl-L-ornithine  (cytosol)
   Genes: SBO_1345

33. Adenosylmethionine decarboxylase (ADMDC), EC 4.1.1.50
   S-Adenosyl-L-methionine + H+ → S-Adenosylmethioninamine + CO2  (cytosol)
   Genes: speD [SBO_0109]

34. Aminopropylcadaverine synthase (APCS), EC 2.5.1.16
   1,5-Diaminopentane + S-Adenosylmethioninamine → 5-Methylthioadenosine + H+ + N-3-aminopropyl-1,5-diaminopentane  (cytosol)
   Genes: speE [SBO_0110]

35. Aminopeptidase (pro-gly) (AMPTASEPG)
   H2O + L-Prolinylglycine → Glycine + L-Proline  (cytosol)
   Genes: pepA [SBO_4180] or pepD [SBO_0243] or pepB [SBO_2547] or pepN [SBO_2223]

36. Arginine decarboxylase (ARGDCpp), EC 4.1.1.19
   L-Arginine + H+ → Agmatine + CO2  (periplasm)
   Genes: speA [SBO_3051]

37. Carbamoyl-phosphate synthase (glutamine-hydrolysing) (CBPS), EC 6.3.5.5
   2 ATP + L-Glutamine + H2O + Bicarbonate → 2 ADP + Carbamoyl phosphate + L-Glutamate + 2 H+ + Phosphate  (cytosol)
   Genes: carA [SBO_0031] and carB [SBO_0032]

Genes: argB, argA, argE, cstC, argD, goaG, speD, pepA, pepD, pepB, pepN, speB, speE, argC, adiA, speA, argH, argG, carA, carB, SBO_1343, proA, proB, yihU, gsp, pfs, argI, putA, proC, ygjG, SBO_1345, ydjS, SBO_1344, SBO_1643, tyrB